# Tle4 (tle4, PA1510)

Organism: Pseudomonas aeruginosa PAO1
Location: Extracellular
General function: GPI anchor metabolic process, intracellular protein transport
Specific function: hydrolase activity, acting on ester bonds